Pathway figure: Small Molecule DAM Inhibitor, Pyrimidinedione, Disrupts Streptococcus pneumoniae Biofilm Growth In Vitro
Paper: The Small Molecule DAM Inhibitor, Pyrimidinedione, Disrupts Streptococcus pneumoniae Biofilm Growth In Vitro . Mukesh Kumar Yadav, et al. PLoS One. 2015;10(10):e0139238. PMC4592238, F10
Candidate Homo sapiens genes, from OCR of the figure and alias matching: PTS, GIP, GALM, TBP

Caption: In pneumococci, lactose and galactose are metabolized by the tagatose-6-phosphate pathway (light orange box) and the Leloir pathway (left; light green box). Tagatose-6-phosphate pathway genes include lacA, lacB, lacC, and lacD, and Leloir pathway genes include galM, galK, galT-1, and galE-2. Along with these the lacF2 gene (encodes the PTS system, lactose-specific IIA component) and lacE2 gene (encodes the PTS system, lactose-specific IIBC component) are required for galactose transport. The gap gene (encoding glyceraldehyde-3-phosphate dehydrogenase), eno gene (encoding phosphopyruvate hydratase), and pyk gene (encoding pyruvate kinase) are involved in glycolysis (central blue box). The lacA, lacB, lacC, lacD, galT-1, galE-2, lacE-2, gap, eno and pyk genes were down-regulated by more than 1.4 folds in this study. The relative fold-changes in gene expression are highlighted.
